MNXR115086: tRNA-queuosine alpha-mannosyltransferase

Reaction: GDP (MNXM1103285) + O-4''-alpha-D-mannosylqueuosine34 in tRNAAsp (MNXM16898) + H(+) (MNXM1) = GDP-alpha-D-mannose (MNXM1104188) + queuosine34 in tRNAAsp (MNXM729084)
Mass and charge balanced.
EC numbers: 2.4.1.110 (tRNA-queuosine alpha-mannosyltransferase)

The same reaction in each source database:
- MetaCyc 2.4.1.110-RXN: queuosine34 in tRNAAsp + GDP-alpha-D-mannose => O-4''-alpha-D-mannosylqueuosine34 in tRNAAsp + H+ + GDP
